Organism: Coxiella burnetii (strain RSA 493 / Nine Mile phase I)

Sub-pathway: 7,8-dihydroneopterin triphosphate from GTP
Step 1 of 1: GTP cyclohydrolase 1, gene folE (CBU_0795), UniProt Q83DE3, EC 3.5.4.16
  GTP + H2O = 7,8-dihydroneopterin 3'-triphosphate + formate + H(+) [RHEA:17473]
  Evidence for the pathway: by sequence model

Pathway: 7,8-dihydroneopterin triphosphate biosynthesis (cofactor biosynthesis) in Coxiella burnetii (strain RSA 493 / Nine Mile phase I).
